MNXR177754: RXN0-6726.c

Reaction: C-terminal L-glutamyl-L-glutamate residue (MNXM16915) + ADP (MNXM40333) + phosphate (MNXM9) = ATP (MNXM3) + alpha-N-Peptidyl-LGlutamate (MNXM728954) + L-glutamate (MNXM741173)
Not balanced or not checked.
EC numbers: 6.3.2.-

The same reaction in each source database:
- ModelSEED rxn26453 (RXN0-6726.c): ATP + L-Glutamate + alpha-N-Peptidyl-LGlutamate = ADP + Phosphate + H+ + CPD0-2471
